Organism: Homo sapiens
Source: OmniPath curated transcription factor targets

Targets, with the resources that list them (121):
- ABCB6 (ATP binding cassette subfamily B member 6 (LAN blood group)): PAZAR; PMID 20061373
- ADM (adrenomedullin): CollecTRI, ExTRI, GEREDB, PAZAR; PMID 12099714, 18508787, 20061373
- ADORA2A (adenosine A2a receptor): CollecTRI, DoRothEA, DoRothEA-A, PAZAR, TFe; PMID 19541651
- AK4 (adenylate kinase 4): PAZAR; PMID 20061373
- AP3S1 (adaptor related protein complex 3 subunit sigma 1): PAZAR; PMID 20061373
- APLP1 (amyloid beta precursor like protein 1): PAZAR; PMID 20061373
- APOLD1 (apolipoprotein L domain containing 1): PAZAR; PMID 20061373
- AVPI1 (arginine vasopressin induced 1): PAZAR; PMID 20061373
- BCKDHA (branched chain keto acid dehydrogenase E1 subunit alpha): PAZAR; PMID 20061373
- BHLHE40 (basic helix-loop-helix family member e40): CollecTRI, DoRothEA, DoRothEA-A, PAZAR, ReMap, TFe; PMID 17097563
- BNIP3 (BCL2 interacting protein 3): CollecTRI, GEREDB, PAZAR; PMID 20513003, 20061373
- BNIP3L (BCL2 interacting protein 3 like): DoRothEA, PAZAR; PMID 20061373
- BRSK2 (BR serine/threonine kinase 2): PAZAR; PMID 20061373
- BTG1 (BTG anti-proliferation factor 1): PAZAR; PMID 20061373
- CA9 (carbonic anhydrase 9): CollecTRI, DoRothEA, DoRothEA-A, GEREDB, PAZAR, RegNetwork, TRED, TRRUST; PMID 12171890, 20061373
- CCR7 (C-C motif chemokine receptor 7): CollecTRI, DoRothEA, GEREDB, TRRUST; PMID 19305150, 20738921
- CDKN1B (cyclin dependent kinase inhibitor 1B): CollecTRI, GEREDB, PAZAR; PMID 19342889, 20061373
- CHSY1 (chondroitin sulfate synthase 1): ARACNe-GTEx, DoRothEA, PAZAR, ReMap; PMID 20061373
- CITED2 (Cbp/p300 interacting transactivator with ED-rich tail 2): CollecTRI, DoRothEA, ExTRI, PAZAR, ReMap; PMID 17804822, 19035510, 20061373
- COL10A1 (collagen type X alpha 1 chain): CollecTRI, DoRothEA, GEREDB, TRRUST; PMID 20495570
- CPAP (centrosome assembly and centriole elongation protein): KEGG
- CXCR4 (C-X-C motif chemokine receptor 4): PAZAR; PMID 20061373
- DARS1 (aspartyl-tRNA synthetase 1): DoRothEA, PAZAR, ReMap; PMID 20061373
- DDIT4 (DNA damage inducible transcript 4): DoRothEA, PAZAR, ReMap; PMID 20061373
- DDR1 (discoidin domain receptor tyrosine kinase 1): PAZAR; PMID 20061373
- DPCD (deleted in primary ciliary dyskinesia homolog (mouse)): PAZAR; PMID 20061373
- EDN1 (endothelin 1): PAZAR; PMID 20061373
- EFNA3 (ephrin A3): PAZAR; PMID 20061373
- EGFR (epidermal growth factor receptor): ARACNe-GTEx, DoRothEA, PAZAR; PMID 20061373
- EGLN1 (egl-9 family hypoxia inducible factor 1): CollecTRI, ExTRI, PAZAR; PMID 22451659, 20061373
- EGLN3 (egl-9 family hypoxia inducible factor 3): CollecTRI, DoRothEA, DoRothEA-A, ExTRI, PAZAR, ReMap, TFe; PMID 15156561, 20061373
- ENO1 (enolase 1): CollecTRI, DoRothEA, GEREDB, HOCOMOCO, PAZAR; PMID 18423372, 20061373
- EPO (erythropoietin): CollecTRI, DoRothEA, DoRothEA-A, ExTRI, PAZAR, TFe; PMID 16281953, 16971531, 17712557, 17804822, 18056838, 9000051, 9113979
- ERO1A (endoplasmic reticulum oxidoreductase 1 alpha): DoRothEA, HOCOMOCO, PAZAR; PMID 20061373
- F7 (coagulation factor VII): CollecTRI, DoRothEA, ExTRI, HTRI, HTRIdb; PMID 17018600, 22402494
- FLT1 (fms related receptor tyrosine kinase 1): ARACNe-GTEx, CollecTRI, DoRothEA, ExTRI, GEREDB, RegNetwork, TRED, TRRUST; PMID 15192019, 18625704, 19616846
- FOXO3 (forkhead box O3): PAZAR; PMID 20061373
- GADD45B (growth arrest and DNA damage inducible beta): PAZAR; PMID 20061373
- GAPDH (glyceraldehyde-3-phosphate dehydrogenase): CollecTRI, DoRothEA, ExTRI, PAZAR; PMID 12697324, 20061373
- GBE1 (1,4-alpha-glucan branching enzyme 1): DoRothEA, PAZAR, ReMap; PMID 20061373
- HIVEP2 (HIVEP zinc finger 2): PAZAR; PMID 20061373
- HK1 (hexokinase 1): PAZAR; PMID 20061373
- HK2 (hexokinase 2): DoRothEA, PAZAR, ReMap; PMID 20061373
- HOXA4 (homeobox A4): PAZAR; PMID 20061373
- IGFBP5 (insulin like growth factor binding protein 5): PAZAR; PMID 20061373
- JUNB (JunB proto-oncogene, AP-1 transcription factor subunit): PAZAR; PMID 20061373
- KDM1A (lysine demethylase 1A): CollecTRI, SIGNOR; PMID 32938217
- KDM2A (lysine demethylase 2A): CollecTRI, SIGNOR; PMID 32938217
- KDM2B (lysine demethylase 2B): CollecTRI, SIGNOR; PMID 32938217
- KDM3A (lysine demethylase 3A): CollecTRI, DoRothEA, ReMap, SIGNOR; PMID 32938217
- KDM4B (lysine demethylase 4B): CollecTRI, DoRothEA, ReMap, SIGNOR; PMID 32938217
- KDM4C (lysine demethylase 4C): CollecTRI, SIGNOR; PMID 32938217
- KDM5A (lysine demethylase 5A): CollecTRI, SIGNOR; PMID 32938217
- KDM5B (lysine demethylase 5B): CollecTRI, SIGNOR; PMID 32938217
- KDM5C (lysine demethylase 5C): CollecTRI, SIGNOR; PMID 32938217
- KDM6B (lysine demethylase 6B): CollecTRI, DoRothEA, PAZAR, SIGNOR; PMID 32938217
- KDM7A (lysine demethylase 7A): CollecTRI, SIGNOR; PMID 32938217
- KLF10 (KLF transcription factor 10): DoRothEA, PAZAR; PMID 20061373
- KLF6 (KLF transcription factor 6): PAZAR; PMID 20061373
- KLF7 (KLF transcription factor 7): PAZAR; PMID 20061373
- LDHA (lactate dehydrogenase A): CollecTRI, DoRothEA, ExTRI, NTNU.Curated, PAZAR, ReMap; PMID 9746763, 20061373
- LOX (lysyl oxidase): PAZAR; PMID 20061373
- MAFF (MAF bZIP transcription factor F): PAZAR; PMID 20061373
- MDGA2 (MAM domain containing glycosylphosphatidylinositol anchor 2): DoRothEA, PAZAR; PMID 20061373
- MIF (macrophage migration inhibitory factor): PAZAR; PMID 20061373
- MINDY2 (MINDY lysine 48 deubiquitinase 2): PAZAR; PMID 20061373
- MMP14 (matrix metallopeptidase 14): CollecTRI, DoRothEA, TRRUST; PMID 15592504
- MSC (musculin): CollecTRI, DoRothEA, TRRUST; PMID 21081659
- MXI1 (MAX interactor 1, dimerization protein): PAZAR; PMID 20061373
- NFIL3 (nuclear factor, interleukin 3 regulated): PAZAR; PMID 20061373
- NR4A3 (nuclear receptor subfamily 4 group A member 3): PAZAR; PMID 20061373
- NRN1 (neuritin 1): PAZAR; PMID 20061373
- P4HA1 (prolyl 4-hydroxylase subunit alpha 1): DoRothEA, PAZAR, ReMap; PMID 20061373
- P4HA2 (prolyl 4-hydroxylase subunit alpha 2): PAZAR; PMID 20061373
- PAG1 (phosphoprotein membrane anchor with glycosphingolipid microdomains 1): PAZAR; PMID 20061373
- PCOLCE2 (procollagen C-endopeptidase enhancer 2): PAZAR; PMID 20061373
- PCYT1B (phosphate cytidylyltransferase 1B, choline): PAZAR; PMID 20061373
- PDGFB (platelet derived growth factor subunit B): CollecTRI, DoRothEA, DoRothEA-A, KEGG, PAZAR, ReMap; PMID 20061373
- PDK3 (pyruvate dehydrogenase kinase 3): PAZAR; PMID 20061373
- PFKFB3 (6-phosphofructo-2-kinase/fructose-2,6-biphosphatase 3): DoRothEA, PAZAR; PMID 20061373
- PFKP (phosphofructokinase, platelet): DoRothEA, PAZAR; PMID 20061373
- PGAM1 (phosphoglycerate mutase 1): DoRothEA, PAZAR, ReMap; PMID 20061373
- PGK1 (phosphoglycerate kinase 1): PAZAR; PMID 20061373
- PHF21A (PHD finger protein 21A): PAZAR; PMID 20061373
- PIM1 (Pim-1 proto-oncogene, serine/threonine kinase): PAZAR; PMID 20061373
- PKM (pyruvate kinase M1/2): ARACNe-GTEx, DoRothEA, PAZAR, ReMap; PMID 20061373
- PLCH2 (phospholipase C eta 2): PAZAR; PMID 20061373
- PLEKHA2 (pleckstrin homology domain containing A2): PAZAR; PMID 20061373
- PLOD1 (procollagen-lysine,2-oxoglutarate 5-dioxygenase 1): PAZAR; PMID 20061373
- PLOD2 (procollagen-lysine,2-oxoglutarate 5-dioxygenase 2): DoRothEA, PAZAR; PMID 20061373
- PNRC1 (proline rich nuclear receptor coactivator 1): PAZAR; PMID 20061373
- PPME1 (protein phosphatase methylesterase 1): PAZAR; PMID 20061373
- PPP1R3C (protein phosphatase 1 regulatory subunit 3C): DoRothEA, HOCOMOCO, PAZAR; PMID 20061373
- PSD3 (pleckstrin and Sec7 domain containing 3): PAZAR; PMID 20061373
- PTPRZ1 (protein tyrosine phosphatase receptor type Z1): CollecTRI, DoRothEA, SIGNOR, TRRUST; PMID 15833863, 20224786
- RLF (RLF zinc finger): PAZAR; PMID 20061373
- RORA (RAR related orphan receptor A): PAZAR; PMID 20061373
- RRAGD (Ras related GTP binding D): PAZAR; PMID 20061373
- SCN1A (sodium voltage-gated channel alpha subunit 1): PAZAR; PMID 20061373
- SERPINE1 (serpin family E member 1): ARACNe-GTEx, CollecTRI, DoRothEA, DoRothEA-A, ExTRI, GEREDB, HTRI, HTRIdb, PAZAR, ReMap, RegNetwork, TRED, TRRUST; PMID 15039136, 16778202, 17570486, 17804822, 20039838, 20061373
- SFXN3 (sideroflexin 3): PAZAR; PMID 20061373
- SIAH2 (siah E3 ubiquitin protein ligase 2): PAZAR; PMID 20061373
- SLC25A36 (solute carrier family 25 member 36): PAZAR; PMID 20061373
- SLC2A1 (solute carrier family 2 member 1): DoRothEA, KEGG, PAZAR, ReMap; PMID 20061373
- SMAD7 (SMAD family member 7): PAZAR; PMID 20061373
- SPRY1 (sprouty RTK signaling antagonist 1): PAZAR; PMID 20061373
- STC1 (stanniocalcin 1): PAZAR; PMID 20061373
- STC2 (stanniocalcin 2): DoRothEA, PAZAR; PMID 20061373
- TCEAL3 (transcription elongation factor A like 3): PAZAR; PMID 20061373
- TERT (telomerase reverse transcriptase): CollecTRI, DoRothEA, DoRothEA-A, ExTRI, PAZAR, TFe; PMID 17699105
- TMEM45A (transmembrane protein 45A): DoRothEA, PAZAR, ReMap; PMID 20061373
- TNFAIP3 (TNF alpha induced protein 3): PAZAR; PMID 20061373
- TPD52 (tumor protein D52): PAZAR; PMID 20061373
- TRPC1 (transient receptor potential cation channel subfamily C member 1): PAZAR; PMID 20061373
- TSC22D3 (TSC22 domain family member 3): PAZAR; PMID 20061373
- USF2 (upstream transcription factor 2, c-fos interacting): CollecTRI, DoRothEA, TRRUST; PMID 23991099
- VEGFA (vascular endothelial growth factor A): CollecTRI, DoRothEA, DoRothEA-A, ExTRI, GEREDB, HTRI, HTRIdb, IntAct, KEGG, NTNU.Curated, PAZAR, RegNetwork, TFe, TRED, TRRUST; PMID 10531360, 11301389, 11350893, 11751212, 11912213, 12750296, 15156561, 15191799 and 17 more
- VEGFB (vascular endothelial growth factor B): PAZAR; PMID 20061373
- YEATS2 (YEATS domain containing 2): PAZAR; PMID 20061373
- YPEL5 (yippee like 5): PAZAR; PMID 20061373
- ZNF292 (zinc finger protein 292): DoRothEA, PAZAR, ReMap; PMID 20061373

Transcription factor: EPAS1 (endothelial PAS domain protein 1)
